Pathway figure: Unfolded protein response pathways are shown
Paper: A Molecular Web: Endoplasmic Reticulum Stress, Inflammation, and Oxidative Stress. Namrata Chaudhari, et al. Front Cell Neurosci. 2014;8:213. PMC4114208, F1
Candidate Homo sapiens genes, from OCR of the figure and alias matching: XBP1, ATF6, ATF4

Caption: Unfolded protein response pathways are shown. The newly synthesized protein destined for modification in ER enters through SEC61 channel and undergoes folding and maturation. Under basal/unstressed conditions, the BIP (immunoglobulin heavy chain binding protein) binds to ATF6 (activating transcription factor 6), IRE1α (inositol-requiring kinase 1), and PERK [double-stranded RNA-activated protein kinase (PKR)-like endoplasmic reticulum kinase] thereby inhibiting them. During ER stress, BIP dissociates from the three UPR sensors and binds to unfolded/misfolded proteins, thus initiating adaptive signaling events to help ER recover from the stress. Dissociation of BIP from ATF6 unmasks a Golgi-localization signal (GLS, not shown here), which facilitates its translocation to Golgi where it undergoes regulated intramembrane proteolysis (RIP) by resident proteases, Site-1 protease (S1P) and Site-2 protease (S2P). The released ATF6 acts as a transcription factor, which travels to the nucleus and binds to ER-stress response elements (ERSE) and induces transcription of several genes, including BIP, CHOP (CCAAT/enhancer-binding protein homologous protein), and X-box-binding protein 1 (XBP1). Similarly IRE1α is activated and undergoes homodimerization and autophosphorylation, thereby activating the endoribonuclease activity, which splices XBP1 mRNA to spliced XBP1 mRNA, which codes for a transcription factor XBP1s that translocates to nucleus and regulates genes involved in UPR and ER-associated degradation (ERAD). Finally, the release of BIP activates PERK pathway, which initiates a global translational arrest by phosphorylating the translation initiation factor 2α (EIF2α), thus decreasing ER protein load. ATF4 (Activating Transcription Factor 4) mRNA escapes translational suppression exclusively as it possesses internal ribosome entry site (IRES) sequences in the 5′-untranslated regions. ATF4 enters nucleus and regulates expression of UPR target genes.
